MNXR138744: RE0702

Reaction: thiocyanate + H(+) + H2O2 = hypothiocyanous acid + H2O
Mass and charge balanced.
Compounds:
- thiocyanate (MNXM1363636; chebi:18022), CNS, charge -1, SMILES N#C[S-]
- H(+) (MNXM1; mnx:PROTON), H, charge 1, SMILES [H+]
- H2O2 (MNXM732620; chebi:16240), H2O2, charge 0, SMILES [H]OO[H]
- hypothiocyanous acid (MNXM57006; chebi:133907), CHNOS, charge 0, SMILES [H]OSC#N
- H2O (WATER; mnx:WATER), H2O, charge 0, SMILES [H]O[H]

The same reaction in each source database:
- BiGG RE0702C (RE0702): H2O H2O + Hypothiocyanite = H+ + Hydrogen peroxide + Thiocyanate
- BiGG RE0702E (RE0702): H2O H2O + Hypothiocyanite = H+ + Hydrogen peroxide + Thiocyanate
- BiGG RE0702L (RE0702): H2O H2O + Hypothiocyanite = H+ + Hydrogen peroxide + Thiocyanate
- BiGG RE0702M (RE0702): H2O H2O + Hypothiocyanite = Hydrogen peroxide + H+ + Thiocyanate
- BiGG RE0702N (RE0702): H2O H2O + Hypothiocyanite = Hydrogen peroxide + H+ + Thiocyanate
- Rhea 69416: thiocyanate + H2O2 + H(+) = hypothiocyanous acid + H2O
- VMH RE0702C: Hydrogen peroxide + h + thiocyanate => Water + hypothiocyanite
- VMH RE0702E: h + Hydrogen peroxide + thiocyanate => Water + hypothiocyanite
- VMH RE0702L: h + Hydrogen peroxide + thiocyanate => Water + hypothiocyanite
- VMH RE0702M: h + Hydrogen peroxide + thiocyanate => Water + hypothiocyanite
- VMH RE0702N: h + Hydrogen peroxide + thiocyanate => Water + hypothiocyanite
